Organism: Yersinia pestis bv. Antiqua (strain Antiqua)

Sub-pathway: isopentenyl diphosphate from 1-deoxy-D-xylulose 5-phosphate
Step 1 of 6: 1-deoxy-D-xylulose 5-phosphate reductoisomerase, gene dxr (YPA_0524), UniProt Q1CAN0, EC 1.1.1.267
  1-deoxy-D-xylulose 5-phosphate + NADPH + H(+) => 2-C-methyl-D-erythritol 4-phosphate + NADP(+) [RHEA:13717]
  Cofactors: Mg(2+), Mn(2+)
  Evidence for the pathway: by sequence model
Step 3 of 6: 4-diphosphocytidyl-2-C-methyl-D-erythritol kinase, gene ispE (YPA_1398), UniProt Q1C857, EC 2.7.1.148
  4-CDP-2-C-methyl-D-erythritol + ATP = 4-CDP-2-C-methyl-D-erythritol 2-phosphate + ADP + H(+) [RHEA:18437]
  Function: Catalyzes the phosphorylation of the position 2 hydroxy group of 4-diphosphocytidyl-2C-methyl-D-erythritol.
  Evidence for the pathway: by sequence model
Step 4 of 6: 2-C-methyl-D-erythritol 2,4-cyclodiphosphate synthase, gene ispF (YPA_2783), UniProt Q1C477, EC 4.6.1.12
  4-CDP-2-C-methyl-D-erythritol 2-phosphate = 2-C-methyl-D-erythritol 2,4-cyclic diphosphate + CMP [RHEA:23864]
  Cofactors: a divalent metal cation
  Function: Involved in the biosynthesis of isopentenyl diphosphate (IPP) and dimethylallyl diphosphate (DMAPP), two major building blocks of isoprenoid compounds. Catalyzes the conversion of 4-diphosphocytidyl-2-C-methyl-D-erythritol 2-phosphate (CDP-ME2P) to 2-C-methyl-D-erythritol 2,4-cyclodiphosphate (ME-CPP) with a corresponding release of cytidine 5-monophosphate (CMP).
  Evidence for the pathway: by sequence model
Step 5 of 6: 4-hydroxy-3-methylbut-2-en-1-yl diphosphate synthase (flavodoxin), gene ispG (YPA_2319), UniProt Q1C5I8, EC 1.17.7.3
  (2E)-4-hydroxy-3-methylbut-2-enyl diphosphate + oxidized [flavodoxin] + H2O + 2 H(+) = 2-C-methyl-D-erythritol 2,4-cyclic diphosphate + reduced [flavodoxin] [RHEA:43604]
  Cofactors: [4Fe-4S] cluster
  Function: Converts 2C-methyl-D-erythritol 2,4-cyclodiphosphate (ME-2,4cPP) into 1-hydroxy-2-methyl-2-(E)-butenyl 4-diphosphate.
  Evidence for the pathway: by sequence model
Step 6 of 6: 4-hydroxy-3-methylbut-2-enyl diphosphate reductase, gene ispH (YPA_4071), UniProt Q1C0J0, EC 1.17.7.4
  isopentenyl diphosphate + 2 oxidized [2Fe-2S]-[ferredoxin] + H2O = (2E)-4-hydroxy-3-methylbut-2-enyl diphosphate + 2 reduced [2Fe-2S]-[ferredoxin] + 2 H(+) [RHEA:24488]
  dimethylallyl diphosphate + 2 oxidized [2Fe-2S]-[ferredoxin] + H2O = (2E)-4-hydroxy-3-methylbut-2-enyl diphosphate + 2 reduced [2Fe-2S]-[ferredoxin] + 2 H(+) [RHEA:24825]
  Cofactors: [4Fe-4S] cluster
  Evidence for the pathway: by sequence model

Pathway: isopentenyl diphosphate biosynthesis via DXP pathway (isoprenoid biosynthesis) in Yersinia pestis bv. Antiqua (strain Antiqua).
